Organism: Escherichia coli O7:K1 (strain IAI39 / ExPEC)

Sub-pathway: CDP-diacylglycerol from sn-glycerol 3-phosphate
Step 1 of 3: Glycerol-3-phosphate acyltransferase, gene plsB (ECIAI39_4462), UniProt B7NS05, EC 2.3.1.15
  sn-glycerol 3-phosphate + an acyl-CoA = a 1-acyl-sn-glycero-3-phosphate + CoA [RHEA:15325]
  Location: Cell inner membrane; Peripheral membrane protein; Cytoplasmic side
  Evidence for the pathway: by sequence model

Pathway: CDP-diacylglycerol biosynthesis (phospholipid metabolism) in Escherichia coli O7:K1 (strain IAI39 / ExPEC).
